Pathway: pentose phosphate pathway
Organism: Paracidovorax citrulli (strain AAC00-1) (Acidovorax citrulli)

Class: Carbohydrate degradation

Sub-pathway: D-glyceraldehyde 3-phosphate and beta-D-fructose 6-phosphate from D-ribose 5-phosphate and D-xylulose 5-phosphate (non-oxidative stage)
Step 2 of 3: Transaldolase, gene tal (Aave_0943), UniProt A1TKQ3, EC 2.2.1.2
  D-sedoheptulose 7-phosphate + D-glyceraldehyde 3-phosphate = D-erythrose 4-phosphate + beta-D-fructose 6-phosphate [RHEA:17053]
  Location: Cytoplasm
  Evidence for the pathway: by sequence model
